One subsystem of OptFlux repository model iCyn731, a genome-scale metabolic model of an organism that the file does not name: 1 reaction and 1 gene.
The model file names no subsystems; reactions are grouped by the subsystem or pathway that their identifiers have in BiGG, VMH, KEGG or MetaCyc, so a group may be only a fragment of its pathway.

- Isopentenyldiphosphate + Farnesyldiphosphate => PPi + trans,trans,cis-Geranylgeranyl diphosphate in the cytosol. Farnesyl diphosphate:Isopentenyl diphosphate farnesyl transferase (EC 2.5.1.31), encoded by Cyan7425_4700.

Subsystem: rubber biosynthesis